Organism: Escherichia coli K-12 MG1655
Source: EcoCyc 27.1

Steps:
1. L-cysteine + L-glutamate + ATP => H+ + γ-L-glutamyl-L-cysteine + phosphate + ADP (EC 6.3.2.2)
   enzyme: glutamate—cysteine ligase, encoded by ybdK (b0581); kcat L-cysteine 0.004 /s; evidence: experimental, PMID 15211520
   enzyme: glutamate—cysteine ligase, encoded by gshA (b2688); cofactors: Mg2+; inhibited by buthionine sulfoximine (irreversible), glutathione; Km ATP 140 µM, L-glutamate 3900 µM, L-glutamate 700 µM, L-cysteine 100 µM; kcat ATP 46.9 /s, L-glutamate 31.4 /s, L-cysteine 46.6 /s; evidence: experimental, PMID 2895925, 238647, 1096956, 9720231, 11675389, 19966457, 23126248. Note: Transition state analogues have been tested as inhibitors of the enzyme [PMID 9720231, 9839023, 12224634]. Inhibition by buthionine sulfoximine is dependent on the presence of ATP and is relatively weak [PMID 11675389].
2. glycine + γ-L-glutamyl-L-cysteine + ATP => H+ + glutathione + phosphate + ADP (EC 6.3.2.3)
   enzyme: glutathione synthetase, encoded by gshB (b2947); cofactors: Mg2+; inhibited by AP4-PL, glutathione disulfide, p-chloromercuribenzoate, 5,5'-dithio-bis-2-nitrobenzoate, methotrexate; Km ATP 240 µM, ATP 1850 µM, glycine 910 µM, glycine 2000 µM, glycine 3530 µM, ATP 1800 µM, γ-L-glutamyl-L-cysteine 630 µM, glycine 400 µM; evidence: experimental, PMID 238647, 1096956, 6389479. Note: The enzyme was first purified from E. coli B [PMID 6389479, 3042775, 1540581]; the sequences of the B and K-12 genes appear to be identical.

Genes (3): ybdK, gshA, gshB

Pathway name: glutathione biosynthesis

Identifier: GLUTATHIONESYN-PWY
Pathway class: Reductants Biosynthesis
Linked pathways: glycine -> glycine:proton symporter; L-glutamate -> transport of L-glutamate -> transport of glutamate -> L-glutamate:H+ symporter
Evidence: experimental

Summary:
General Background

Thiols are compounds that play a major role in the detoxification of stress-inducing factors. The tripeptide glutathione (γ-Glu-Cys-Gly, GSH) is generally the major component of the non-protein thiol fraction in the cell. Pathogenic bacteria live in a particularly hostile environment, in which the host deliberately generates toxins, including reactive oxygen species, to destroy the invading organism. Thus thiols are particularly important for the survival of these organisms. GSH is a component of the thiol redox system, which controls the redox state of cytoplasmic cysteine residues. In E. coli, a specific target is ribonucleotide reductase.

While GSH is the major thiol in eukaryotes, Gram-negative bacteria and the majority of Gram-positive bacteria, it is not universal. In some organisms other thiols have taken its role, including coenzyme M, trypanothione, ergothioneine, mycothiol and the ovothiols. 

About This Pathway

The synthesis of GSH from its three amino acid precursors L-glutamate, L-cysteine and glycine requires two enzymatic steps, catalyzed by glutamate—cysteine ligase and glutathione synthetase, and requiring a total of two moles of ATP per mole of GSH. The first step is controlled by negative feedback from its end product, GSH [PMID 238647]. 

Review: [PMID 17659286]
